B3GALT1 (Homo sapiens): relations recorded in HumanCyc
Pathway Commons derived these pairs by rule from the database's reactions. Any PMIDs belong to those reactions, and may not test the pair.

B3GALT1 catalyses a step that follows the step catalysed by GALT [PMID 9582303].
B3GALT1 catalyses a step that precedes the step catalysed by NME1 [PMID 9582303, 9924799]; NME2 [PMID 9582303, 9924799]; NME2P1 [PMID 9582303]; NME3 [PMID 9582303]; NME4 [PMID 9098850, 9582303]; NME5 [PMID 9582303]; NME6 [PMID 9582303]; NME7 [PMID 9582303]; RRM1 [PMID 9582303, 16376858]; RRM2 [PMID 9582303, 16376858]; RRM2B [PMID 9582303].